Three possible mechanisms to explain how the AMPK-activating drugs metformin or phenformin might provide protection against cancer
LKB1 and AMPK and the cancer-metabolism link - ten years after. D Grahame Hardie, et al. BMC Biol. 2013;11:36-36. PMC3626889, Figure 5

Three possible mechanisms to explain how the AMPK-activating drugs metformin or phenformin might provide protection against cancer. (a) Metformin acts on the liver and other insulin target tissues by activating AMPK (and probably via other targets), normalizing blood glucose; this reduces insulin secretion from pancreatic β cells, reducing the growth-promoting effects of insulin (and high glucose) on tumor cells. Since metformin does not reduce glucose levels in normoglycemic individuals, this mechanism would only operate in insulin-resistant subjects. (b) Metformin or phenformin activates AMPK in pre-neoplastic cells, restraining their growth and proliferation and thus delaying the onset of tumorigenesis; this mechanism would only operate in cells where the LKB1-AMPK pathway was intact. (c) Metformin or phenformin inhibits mitochondrial ATP synthesis in tumor cells, promoting cell death. If the LKB1-AMPK pathway was down-regulated in the tumor cells, they would be more sensitive to cell death induced by the biguanides than surrounding normal cells.

Candidate Homo sapiens genes, from OCR of the figure and alias matching: PRKAG1, PRKAB1, PRKAB2, ATP5IF1, STK11, PRKAG3, PRKAA2, PRKAA1, PRKAG2
